Octopamine
Drosophila melanogaster, Comparative Toxicogenomics Database, MeSH D009655

Interactions in context:
- SLC18A2 protein alternative form affects the transport of Octopamine (PMID 15849736)
